Relations of Homo sapiens N-acetyl-D-mannosamine 6-phosphate(2-) in Recon X, through Pathway Commons
Pathway Commons derived these pairs by rule from the database's reactions. Any PMIDs belong to those reactions, and may not test the pair.

N-acetyl-D-mannosamine 6-phosphate(2-) is produced from aldehydo-N-acetyl-D-mannosamine [PMID 10330343, 10431835, 11308027].
N-acetyl-D-mannosamine 6-phosphate(2-) is used to produce N-acetylneuraminic acid 9-phosphate [PMID 10749855].
N-acetyl-D-mannosamine 6-phosphate(2-) reacts with phosphoenolpyruvate [PMID 10749855].